# tetrahydromethanopterin S-methyltransferase subunit D
KEGG ortholog K00580
Symbol: mtrD
EC: 7.2.1.4

[Reactions catalysed]
* 5-Methyl-5,6,7,8-tetrahydromethanopterin + Coenzyme M + 2 Sodium cation(side 1) <=> 5,6,7,8-Tetrahydromethanopterin + 2-(Methylthio)ethanesulfonate + 2 Sodium cation(side 2) (R04347)
* 5-Methyl-H4SPT + Coenzyme M + 2 Sodium cation(side 1) <=> Tetrahydrosarcinapterin + 2-(Methylthio)ethanesulfonate + 2 Sodium cation(side 2) (R12291)

[Pathways]
* Methane metabolism (map00680)
* Metabolic pathways (map01100)
* Microbial metabolism in diverse environments (map01120)
* Carbon metabolism (map01200)

[Modules]
* Methanogenesis, acetate => methane (M00357)
* Methanogenesis, CO2 => methane (M00567)

[Functional classification]
* Enzymes > 7. Translocases > 7.2  Catalysing the translocation of inorganic cations > 7.2.1  Linked to oxidoreductase reactions > 7.2.1.4  tetrahydromethanopterin S-methyltransferase

[Cross-references]
* COG: COG4060
* GO: 0030269

[References]
* Hippler B and Thauer RK. The energy conserving methyltetrahydromethanopterin:coenzyme M methyltransferase complex from methanogenic archaea: function of the subunit MtrH. FEBS Lett 449:165-8 (1999) doi:10.1016/s0014-5793(99)00429-9
* Welander PV and Metcalf WW. Loss of the mtr operon in Methanosarcina blocks growth on methanol, but not methanogenesis, and reveals an unknown methanogenic pathway. Proc Natl Acad Sci U S A 102:10664-9 (2005) doi:10.1073/pnas.0502623102
